MetaCyc pathway class: Inosine-5'-phosphate Biosynthesis

ModelSEED biochemistry holds 9 reactions in this class.

Broader classes: Purine Riboucleotide De Novo Biosynthesis; Purine Nucleotide De Novo Biosynthesis; Purine Nucleotide Biosynthesis; Nucleoside and Nucleotide Biosynthesis

Pathways whose reactions all fall in this class (3):
- inosine-5'-phosphate biosynthesis I (7 reactions)
- inosine-5'-phosphate biosynthesis II (6 reactions)
- inosine-5'-phosphate biosynthesis III (6 reactions)